# CCR4-NOT transcription complex subunit 6
KEGG ortholog K12603
Symbol: CNOT6, CCR4
EC: 3.1.13.4

Pathways
RNA degradation (map03018)

Functional classification
KEGG Orthology (KO) > Brite Hierarchies > Protein families: genetic information processing > Messenger RNA biogenesis
Enzymes > 3. Hydrolases > 3.1  Acting on ester bonds > 3.1.13  Exoribonucleases producing 5'-phosphomonoesters > 3.1.13.4  poly(A)-specific ribonuclease
Messenger RNA biogenesis > Eukaryotic type > mRNA surveillance and transport factors > mRNA cycle factors > P-body specific factors
Messenger RNA biogenesis > Eukaryotic type > mRNA degradation factors > 3'-5' decay > Ccr4-NOT complex

Genes in model organisms
Homo sapiens (human): CNOT6L, CNOT6
Mus musculus (house mouse): Cnot6, Cnot6l
Drosophila melanogaster (fruit fly): twin
Caenorhabditis elegans (nematode): ccr-4
Saccharomyces cerevisiae (budding yeast): CCR4
Arabidopsis thaliana (thale cress): AT1G31500, AT1G31530, AT3G58560, AT3G58580
Rattus norvegicus (rat): Cnot6, Cnot6l
Danio rerio (zebrafish): cnot6a, cnot6l, cnot6b
Schizosaccharomyces pombe (fission yeast): ccr4
Oryza sativa japonica (Japanese rice): 4331740, 4338672, 4348610

Cross-references
COG: COG5239
GO: 0004535

References
Chen J et al. CCR4, a 3'-5' poly(A) RNA and ssDNA exonuclease, is the catalytic component of the cytoplasmic deadenylase. EMBO J 21:1414-26 (2002) doi:10.1093/emboj/21.6.1414
